Guanine nucleotide-binding protein subunit alpha-11 (gene GNA11, UniProt P38409, BMDBP02188)

Organism: Bos taurus
Type: enzyme
General function: Involved in GTP binding
Specific function: Guanine nucleotide-binding proteins (G proteins) are involved as modulators or transducers in various transmembrane signaling systems.

Associated metabolites
Guanine